Pathway figure: Alignment of the associated differentially expressed genes with chlorophyll biosynthesis and degradation pathways
Paper: Transcriptome analysis of ectopic chloroplast development in green curd cauliflower (Brassica oleracea L. var. botrytis). Xiangjun Zhou, et al. BMC Plant Biol. 2011;11:169-169. PMC3289093, F3

Caption: Alignment of the associated differentially expressed genes with chlorophyll biosynthesis and degradation pathways. (a) Simplified chlorophyll a biosynthesis and degradation pathway. (b) Chlorophyll cycle. The pathway maps were generated using the Plant MetGenMAP system [].
